Organism: Desulfovibrionales
Source: RegPrecise 3
Regulator type: Transcription factor
Regulation mode: activator
Genomes: Desulfovibrio vulgaris Hildenborough (34 genes); Desulfovibrio vulgaris str. Miyazaki F (34 genes); Lawsonia intracellularis PHE/MN1-00 (3 genes); Desulfovibrio piger ATCC 29098 (32 genes)
Most common sites: GCCAACAGCATGGGC, GCCAACGCTATTGGC, GCCAACATCGTTGCC, GGCAGTGTTGTTGGC, TGCAACGTTGTTGCT, GCCAACAACACTGCC

Regulated gene orthologs, most conserved first:
- sctV (Type III secretion inner membrane channel protein (LcrD,HrcV,EscV,SsaV)): 3 of 4 genomes (DVUA0104, DvMF_2415, DESPIG_00685)
- invX (Type III secretion inner membrane protein (YscS,homologous to flagellar export components)): 3 of 4 genomes (DVUA0103, DvMF_2414, DESPIG_00684)
- escT (Type III secretion inner membrane protein (YscT,HrcT,SpaR,EscT,EpaR1,homologous to flagellar export components)): 3 of 4 genomes (DVUA0102, DvMF_2413, DESPIG_00683)
- yscC (Type III secretion outermembrane pore forming protein (YscC,MxiD,HrcC, InvG)): 3 of 4 genomes (DVUA0112, DvMF_2426, DESPIG_00697)
- escJ (Type III secretion bridge between inner and outermembrane lipoprotein (YscJ,HrcJ,EscJ, PscJ)): 3 of 4 genomes (DVUA0117, DvMF_2432, DESPIG_00703)
- sctL (Type III secretion cytoplasmic protein (YscL)): 3 of 4 genomes (DVUA0118, DvMF_2434, DESPIG_00705)
- sctN (Type III secretion cytoplasmic ATP synthase (EC 3.6.3.14, YscN,SpaL,MxiB,HrcN,EscN)): 3 of 4 genomes (DVUA0119, DvMF_2435, DESPIG_00706)
- yscR (Type III secretion inner membrane protein (YscR,SpaR,HrcR,EscR,homologous to flagellar export components)): 3 of 4 genomes (DVUA0122, DvMF_2439, DESPIG_00710)
- rsbW (putative anti-sigma regulatory factor, serine/threonine protein kinase): 2 of 4 genomes (DVUA0124, DvMF_2441)
- slt (transglycosylase, SLT family): 2 of 4 genomes (DVUA0125, DvMF_2442)
- flhB (Type III secretion inner membrane protein (YscU,SpaS,EscU,HrcU,SsaU, homologous to flagellar export components)): 1 of 4 genomes (DVUA0101)
- flrC (transcriptional regulator containing GAF, AAA-type ATPase, and DNA binding domains): 1 of 4 genomes (DVUA0100)
- DVUA0110 (Type III secretion host injection protein (YopB)): 1 of 4 genomes (DVUA0110)

Regulog: DVUA0100 - Desulfovibrionales
Regulator family: Fis
